Organism: Homo sapiens

Complexes listed under this subunit:
Coagulation factor VIIIa complex, heavy chain variant 2: [this subunit] x2 [ComplexPortal, PDB; PMID 3082357, 12524220, 23616213, 14755292, 28397397, 14684146; PDB:2r7e, PDB:3j2q, PDB:6mf0, PDB:3cdz, PDB:5k8d, PDB:4bdv, PDB:3hob, PDB:4pt6]

Subunit: F8